Pathway figure: EMT-Induced Stemness and Tumorigenicity Are Fueled by the EGFR/Ras Pathway
Paper: EMT-Induced Stemness and Tumorigenicity Are Fueled by the EGFR/Ras Pathway. Dominic Chih-Cheng Voon, et al. PLoS One. 2013;8(8):e70427. PMC3741305, Figure 4
Text mining of the figure suggests these Homo sapiens genes: HRAS, KRAS, TGFB1, NRAS, MAP2K1, MAP2K2, EGF, EGFR

Caption: The activation of TGF-β pathway triggers Runx3−/−p53−/− GIF-14 gastric epithelial cells into EMT, concurrently inducing a stem cell-like and tumorigenic state. The data presented in this report show that TGF-β1 induces an EGFR/Ras gene expression signature marked by increased Egfr expression, which sensitized GIF-14 cells to EGF. The activation of EGFR/Ras pathway promotes stemness and tumorigenicity in GIF-14 cells in a MEK1/2-dependent manner that did not involve increased EMT.
